MNXR201998: sterol 27-beta-glucosyltransferase

Reaction: UDP + withanone 27-O-beta-D-glucoside + H(+) = UDP-alpha-D-glucose + 27-hydroxywithanone
Mass and charge balanced.
EC numbers: 2.4.1.385 (sterol 27-beta-glucosyltransferase)

The same reaction in each source database:
- Rhea 73851: 27-hydroxywithanone + UDP-alpha-D-glucose = withanone 27-O-beta-D-glucoside + UDP + H(+)
